beta-D-Glucopyranoside, (3beta)-solanid-5-en-3-yl (cpd25609) in ModelSEED biochemistry

formula C33H54NO6, charge 1, mass 559.0; SMILES C[C@H]1CC[C@@H]2[C@@H](C)[C@H]3[C@H](C[C@H]4[C@@H]5CC=C6C[C@@H](O[C@@H]7O[C@H](CO)[C@@H](O)[C@H](O)[C@H]7O)CC[C@]6(C)[C@H]5CC[C@]34C)[NH+]2C1; InChIKey IDGKMGZVTKHZDA-OSCYGWHCSA-O

Synonyms: beta-D-glucosyl-solanidine; gamma-chaconine; solanidine 3-O-beta-D-glucopyranoside; solanidine 3-O-beta-D-glucopyranoside(1+)

MetaCyc CPD-9216; ChEBI 166997

Formed in:
- Solanidine + UDP-GLUCOSE <=> UDP + H+ + beta-D-Glucopyranoside, (3beta)-solanid-5-en-3-yl (rxn25208, EC 2.4.1.-)
- UDP-glucose + Solanidine <=> UDP + H+ + beta-D-Glucopyranoside, (3beta)-solanid-5-en-3-yl (rxn37376, EC 2.4.1.-)
Consumed in:
- UDP-L-rhamnose + beta-D-Glucopyranoside, (3beta)-solanid-5-en-3-yl <=> UDP + H+ + beta(1)-Chaconine (rxn25207)